Dpt: innate immunity interactions
Curated in InnateDB. Organism: Mus musculus.

Ppp2ca interacts with Dpt (physical association). pull down, fibroblast, embryonic fibroblast cell line, PMID 17163575